Phosphatidylinositol (PtdIns) phosphates, PtdIns(4,5)P2 and PtdIns(3,4,5)P3, are key signaling molecules in lymphocyte activation
Phospholipids: “Greasing the Wheels” of Humoral Immunity. Joseph W. Brewer. Biochim Biophys Acta. ;1831(3):642-651. PMC3562403, F2

The phosphatidylinositol (PtdIns) phosphates, PtdIns(4,5)P2 and PtdIns(3,4,5)P3, are key signaling molecules in lymphocyte activation. A. PtdIns(4,5)P2 is primarily produced by sequential phosphorylation of PtdIns by the PtdIns 4-kinase (PI4K) and PtdIns(4)P-5-kinase (PIP5K). Phosphorylation of PtdIns(4,5)P2 by PtdIns 3-kinase (PI3K) yields PtdIns(3,4,5)P3. B. Crosslinking of the B cell antigen receptor (BCR, membrane-anchored antibody) by cognate antigen triggers B cell activation. Phosphorylation of the BCR-associated proteins Igα and Igβ initiates a cascade of signaling events that engage the phospholipase Cγ2 (PLCγ2) and PI3K pathways. PLCγ2 hydrolyzes PtdIns(4,5)P2, yielding soluble InsP3 and membrane-associated diacylglycerol (DAG). InsP3 stimulates the release of calcium (Ca2+) from the endoplasmic reticulum, which in turn, leads to entry of extracellular Ca2+ into the cytosol. Elevated cytosolic Ca2+ results in the activation of the NFAT (nuclear factor of activated T cells) transcription factor. DAG binds protein kinase Cβ (PKCβ) and, together with increased cytosolic Ca2+, activates this Ser/Thr kinase to initiate a series of events that lead to nuclear translocation of the NF-κB (nuclear factor-kappa B) transcription factor. DAG also binds RASGRP (Ras guanyl nucleotide releasing protein), recruiting this guanyl nucleotide exchange factor to the plasma membrane where it activates the small G protein RAS. This event initiates the RAF, MEK (mitogen-activated protein kinase/ERK kinase), ERK (extracellular signal-regulated kinase) signaling pathway, generating additional transcriptional regulators that, along with NFAT and NF-κB, induce genes that promote lymphocyte activation, proliferation and survival. PI3K phosphorylates PtdIns(4,5)P2, yielding PtdIns(3,4,5)P3, which recruits pleckstrin homology domain-containing proteins such as the AKT kinase. AKT mediates regulatory events such as the phosphorylation and inactivation of FOXO (Forkhead Box subgroup O) transcription factors that suppress cell proliferation and survival. Thus, AKT-mediated signaling is one way the PI3K pathway promotes lymphocyte activation, proliferation and survival.
